Reaction: a 3-oxo-C87-trans-keto-mycolate-[pks13] + a reduced two electron carrier = a C87-trans-keto-mycolate-[pks13] + Acceptor
Not balanced or not checked.
Compounds:
- a 3-oxo-C87-trans-keto-mycolate-[pks13] (MNXM10092; metacycM:3-oxo-C87-trans-keto-mycolate-pks13), C86H165O3*, charge 0, SMILES [*]C(=O)C(CCCCCCCCCCCCCCCCCCCCCCCCCC)C(=O)CCCCCCCCCCCCCCCCC1CC1C(C)CCCCCCCCCCCCCCCCC(=O)C(C)CCCCCCCCCCCCCCCCC
- a reduced two electron carrier (MNXM36; metacycM:Donor-H2), H4*, charge 0, SMILES [H][*]([H])([H])[H]
- a C87-trans-keto-mycolate-[pks13] (MNXM10862; metacycM:C87-trans-keto-mycolate-pks13), C86H167O3*, charge 0, SMILES [*]C(=O)C(CCCCCCCCCCCCCCCCCCCCCCCCCC)[C@H](O)CCCCCCCCCCCCCCCCC1CC1C(C)CCCCCCCCCCCCCCCCC(=O)C(C)CCCCCCCCCCCCCCCCC
- Acceptor (MNXM8975; keggC:C00028)

The same reaction in each source database:
- MetaCyc: a C87-trans-keto-mycolate-[pks13] + an oxidized electron carrier <= a 3-oxo-C87-trans-keto-mycolate-[pks13] + a reduced two electron carrier

Names: 3-oxo-C87-trans-keto-mycolate reductase
EC numbers: 1.1
Source identifiers: MetaCyc RXN1G-1530
MetaNetX MNXR123486
